Mapk1
Mus musculus, iPTMnet

Note: the organism is that of the substrates

Substrates (phosphorylation sites) (12):
- Casp9 (caspase 9): T163 (SIGNOR); PMID 16888006
- Cited2 (Cbp/p300-interacting transactivator, with Glu/Asp-rich carboxy-terminal domain, 2): T166 (RLIMS-P); PMID 23082118
- Elk1 (ETS transcription factor ELK1): S325 (SIGNOR); S384 (SIGNOR); S390 (SIGNOR); S423 (SIGNOR); T337 (SIGNOR); PMID 7889942
- Ets1 (Ets proto-oncogene 1, transcription factor): T38 (RLIMS-P); PMID 8761310
- Etv6 (ets variant 6): S215 (SIGNOR); S251 (SIGNOR); PMID 15060146
- Gsk3b (glycogen synthase kinase 3 beta): S9 (SIGNOR); PMID 28646232
- Marcks (myristoylated alanine rich protein kinase C substrate): S113 (RLIMS-P); PMID 8849678
- Raf1 (Raf1 proto-oncogene, serine/threonine kinase): S289 (SIGNOR); S296 (SIGNOR); S29 (SIGNOR); S301 (SIGNOR); S43 (SIGNOR); S642 (SIGNOR); PMID 15664191
- Rcan1 (regulator of calcineurin 1): S112 (SIGNOR); PMID 12063245
- Tcf3 (transcription factor 3): T353 (SIGNOR); PMID 14592976
- Tsc2 (TSC complex subunit 2): S540 (SIGNOR); PMID 15851026
- Zfp36 (zinc finger protein 36): S220 (SIGNOR); PMID 7768935
